Caption: Biosynthesis of carotenoids in Fusarium species. (A) Comparison of carBGCs from different Fusarium species: homologous genes are connected by a band of the same color, and the identity value between the two homologous proteins is shown below the previous gene. (B) Biosynthetic pathways of carotenoids: CarRA indicates bifunctional phytoene synthase/carotene cyclase; CarB indicates phytotene desaturase; CarT indicates cleaving oxygenase; CarD indicates aldehyde dehydrogenase; and CarX indicates oxygenase
Paper: Bioinformatic Analysis of Secondary Metabolite Biosynthetic Potential in Pathogenic Fusarium. Chao Lin, et al. J Fungi (Basel). 2023 Aug;9(8). PMC10455296, F6
Pathway figure: Biosynthesis of carotenoids in Fusarium species
